pirimicarb
Homo sapiens, Comparative Toxicogenomics Database, MeSH C011994

Pirimicarb results in decreased expression of protein:
- HSPA1A, HSPA8, HSPB2 (PMID 16271832)

Pirimicarb results in decreased activity of protein:
- ACHE (PMID 33037899)

Pirimicarb results in increased activity of protein:
- CYP19A1 (PMID 11884232)

Pirimicarb results in decreased expression of mRNA:
- ESR1 (PMID 15261991)

Pirimicarb results in increased expression of protein:
- HSPA5 (PMID 16271832)

Pirimicarb metabolite affects the activity of protein:
- TP53 (PMID 35435491)
